Biosynthesis of vulnibactin in Vibrio vulnificus CMCP6

Organism: Vibrio vulnificus CMCP6 (NCBI taxon 216895)
Biosynthetic class: NRPS, Type I
Locus: AE016796.2, positions 890623-914333
Annotation: completeness unknown, quality questionable.

Compounds
- vulnibactin: C35H39N5O9, 673.2748 Da; SMILES CC1OC(=NC1C(=O)NCCCN(CCCNC(=O)C1=CC=CC(O)=C1O)C(=O)C1N=C(OC1C)C1=CC=CC=C1O)C1=CC=CC=C1O; bioactivity: siderophore; database ids npatlas:NPA06880, pubchem:5487539

Assembly line
Modules named Unk have no recorded position, so they may be out of order or listed twice.
Module Unk01 on VV2_0836 (NRPS type1): adenylation selecting salicylic acid, 2,3-dihydroxybenzoic acid [Structure-based inference; ATP-PPi exchange assay; Sequence-based prediction]
Module Unk02 on VV2_0840 (NRPS type1): adenylation selecting 2,3-dihydroxybenzoic acid, salicylic acid [Structure-based inference; ATP-PPi exchange assay; Sequence-based prediction]

Genes, in cluster order
- VV2_0828 (AAO07752.1): hypothetical protein
- VV2_0829 (AAO07753.1): Phosphopantetheinyl transferase component of siderophore synthetase. predicted role: biosynthetic, additional; domain order ACPS; EC 2.7.8.-
- VV2_0830 (AAO07754.1): Non-ribosomal peptide synthetase module, siderophore biosynthesis vulnibactin-specific. predicted role: biosynthetic, additional; domain order Condensation_LCL - PCP - Condensation_LCL
- VV2_0831 (AAO07755.1): Non-ribosomal peptide synthetase module, siderophore biosynthesis vulnibactin-specific. predicted role: biosynthetic; domain order Heterocyclization - Heterocyclization - AMP-binding
- VV2_0833 (AAO07756.1): 3-deoxy-7-phosphoheptulonate synthase. EC 2.5.1.54
- VV2_0834 (AAO07757.1): 2,3-dihydro-2,3-dihydroxybenzoate dehydrogenase. predicted role: biosynthetic; domain order PKS_KR; EC 1.3.1.28
- VV2_0835 (AAO07758.1): Isochorismate synthase. predicted role: biosynthetic; domains EntC; EC 5.4.4.2
- VV2_0836 (AAO07759.1): 2,3-dihydroxybenzoate-AMP ligase. predicted role: biosynthetic, additional; domain order AMP-binding; EC 2.7.7.58
- VV2_0837 (AAO07760.1): Vulnibactin utilization protein VuuB. predicted role: other
- VV2_0838 (AAO07761.1): Isochorismatase. predicted role: biosynthetic, additional; domain order PP-binding; EC 3.3.2.1
- VV2_0839 (AAO07762.1): Isochorismate pyruvate-lyase of siderophore biosynthesis Vulnibactin-specific. predicted role: biosynthetic; domains IPL
- VV2_0840 (AAO07763.1): 2,3-dihydroxybenzoate-AMP ligase. predicted role: biosynthetic, additional; domain order AMP-binding; EC 2.7.7.58
- VV2_0841 (AAO07764.1): Aryl carrier domain protein. predicted role: biosynthetic, additional; domain order PP-binding
- VV2_0842 (AAO07765.2): ABC-type enterochelin transport system, periplasmic component. predicted role: transport
- VV2_0843 (AAO07766.1): Ferric vulnibactin receptor VuuA. predicted role: transport
- VV2_0844 (AAO07767.2): Amide synthase component of siderophore synthetase Vulnibactin-specific. predicted role: biosynthetic; domain order Condensation_Starter

References: PMID 24478763